EC 4.2.1.130: D-lactate dehydratase

Other names: glyoxylase III
Class: Lyases (EC 4.-.-.-) > Carbon-oxygen lyases (EC 4.2.-.-) > Hydro-lyases (EC 4.2.1.-)
Reaction catalysed:
- methylglyoxal + H2O = (R)-lactate + H(+)
Rhea reactions: methylglyoxal + H2O = (R)-lactate + H(+) (RHEA:27754)
Comments:
- The enzyme, described from the fungi Candida albicans and Schizosaccharomyces pombe, converts 2-oxopropanal to (R)-lactate in a single glutathione (GSH)-independent step.
- The other known route for this conversion is the two-step GSH-dependent pathway catalyzed by EC 4.4.1.5 and EC 3.1.2.6.

Swiss-Prot proteins (14 in 5 organisms):
- Caenorhabditis elegans: djr-1.1 (P90994), djr-1.2 (O16228)
- Candida albicans (strain SC5314 / ATCC MYA-2876) (Yeast): GLX3 (Q5AF03)
- Escherichia coli (strain K12): hchA (P31658)
- Saccharomyces cerevisiae (strain ATCC 204508 / S288c) (Baker's yeast): HSP31 (Q04432), HSP32 (Q08992), HSP33 (Q08914), SNO4 (Q04902)
- Schizosaccharomyces pombe (strain 972 / ATCC 24843) (Fission yeast): hsp3106 (Q10356), hsp3101 (O74914), hsp3102 (Q09675), hsp3103 (O43084), hsp3104 (Q10092), hsp3105 (Q09918)
